Gemfibrozil
Macaca fascicularis, Comparative Toxicogenomics Database, MeSH D015248

Gemfibrozil results in increased expression of mRNA:
- APOA1, FGB (PMID 9869165)

Gemfibrozil results in increased expression of protein:
- APOA1, FGB (PMID 9869165)

Gemfibrozil results in increased activity of protein:
- PPARA (PMID 9869165)

Gemfibrozil results in decreased expression of mRNA:
- SERPINE1 (PMID 9012633)

Gemfibrozil results in decreased expression of protein:
- SERPINE1 (PMID 9012633)

Interactions in context:
- Ro 31-8220 inhibits the reaction [Gemfibrozil results in decreased expression of SERPINE1 mRNA] (PMID 9012633)
